Dioxin degradation in Staphylococcus aureus
Subsystem of Staphylococcus aureus N315 (BioModels MODEL2007150001), a genome-scale metabolic model of Staphylococcus aureus. It holds 1 reaction and 1 gene.
The model assigns no subsystems; reactions are grouped by the KEGG pathway of their KEGG reaction, so a group may be only a fragment of its pathway.

- Acetaldehyde + CoA + NAD+ <=> Acetyl-CoA + NADH + H+ in the cytosol. acetaldehyde:NAD+ oxidoreductase (CoA-acetylating) (EC 1.2.1.10), encoded by SA0143.